Organism: Drosophila melanogaster
Source: DroID transcription factor to gene interactions (part 2 of 2)

Targets from modENCODE-24-JAN-11, continued:
CG7518, tws, O-fut2, Usp7, CG1738, fs(1)K10, Polr1B, Hsp67Ba, IP3K1, CG34179, Drep4, Tango11, Tbcd, Clbn, cv, mRpL44, DCTN1-p150, mud, CG31999, px, FBgn0085333, CG31021, mrva, CG30122, fng,
BubR1, Rac1, CG8209, kuz, shtd, CG32425, CG7772, Xrp1, Pms2, insv, UbcE2M, Seipin, Gr97a, ImpL2, CG2006, tal-3A, Trmt6, Argk2, Yod1, CG4789, fzr, ATPsynF, CG11586, CG3386, sicily,
tko, PIG-Q, CG2321, CG7156, CG15916, CG1571, CG9849, SH3PX1, GstS1, Oatp58Dc, CG13926, RNF220, Dic1, Tfb4, Pngl, Non2, opa, AGO2, CG11593, CG14965, CG31710, Tcs4, CheB93b, MED23, CG30379,
CG2059, Atg14, tutl, CG32576, Smr, Fip1, scny, Hmgcr, HP5, wts, spir, Edem1, Vha55, CG11247, CG4558, CG33226, Task7, CG8086, Taf12, crq, jbug, CG6923, Trm7-34, Rab40, CG9288,
slif, regucalcin, CG3556, tipE, CG7044, Myo95E, CG13086, Ugt316A1, CG8773, RIC-3, gcm, AP-2sigma, Bka, betaggt-I, trio, IntS11, l(1)G0320, Acox57D-p, bchs, CG2889, Dsor1, RpLP1, CG10195, Hinfp, ubl,
FBgn0053251, babo, mmy, Patr-1, abs, CG11362, c12.2, Sox102F, CG1233, Slc25A46a, CG6015, CG1907, Grip91, ND-MNLL, CG7884, Lasp, CG9281, RhoBTB, gb, esc, sky, SdhA, Mlc-c, CG11052, prtp,
E(spl)mgamma-HLH, LSm7, Rbp6, ab, CG30283, Atg18a, mxc, Tre1, Abcd3, ftz, Cys, Pka-C3, CG31729, fkh, RalGPS, CG31125, Tab2, CG17574, CstF50, CG12402, PIG-A, RpS19a, Lis-1, snama, alphaTub84D,
Mtch, CG13484, CG4679, DCTN2-p50, Scr, CG10462, Aduk, grim, pygo, Fitm, CCT3, Polr3G, PGRP-LD, CG12659, RhoGAP93B, GatC, CG12576, CG6592, CG3662, FBgn0036546, D12, sna, MAPk-Ak2, CG31344, morgue,
mop, CG1578, Hsc20, cic, app, raw, CG12253, CG5056, sns, l(3)neo38, CG1103, a6, Dscam1, Gr47b, Pka-R2, CG42724, tank, C1GalTA, Caf1-55, Ehbp1, CG2017, Hsc70-3, CG31523, Noc2, CG5500,
Nhe1, Vps2, Dlip1, sprt, Polr3D, Nuf2, CG4630, CG15814, Spc105R, CG8323, CG3939, CG8726, IleRS, Rpp14a, CG6428, Rad17, CG15343, Pisd, vig, CG31957, Rtnl2, CG5885, Mcm7, lin, CG5934,
CtsL4, pzg, CG6962, Ski6, CG18259, Smyd4-1, spd-2, dally, AnxB11, CG6674, Dlish, LanA, CG11601, Sf3b1, CG4593, Fpgs1, Larp7, mRpS6, CG4612, Vlet, Bicra, Brms1, Prx6a, CG12112, Poc1,
ATPsynD, CG6567, Cln7, Cul2, ana3, Nf-YA, FBgn0053199, squ, Hand, Stt3A, eIF3f1, sdk, corto, CG11180, CG6282, FBgn0022246, FBgn0267912, Cox11, Rpn13, klu, CG5986, CG13344, CG14777, CG10286, CG7133,
RpL23A, pio, N, CG5131, temp, CG15358, CG12237, CG11839, CG30091, CG42376, CG4615, CG2938, Sap30, dati, Gr39a, qkr58E-1, Galphaq, Rpt5, Act5C, MRP, Hmx, Arp6, CAH3, Daxx, Cdk2,
ck, eEF1delta, CG1544, robo1, Fili, gudu, Gclm, Cul3, Prp3, Cdc27, SP1173, CG14135, D19B, lectin-24Db, CG3776, Dhc64C, NimC4, E(spl)m7-HLH, Ercc1, CG15876, NTPase, Delta, CG12702, Ced-12, Gle1,
ppl, Edg78E, Pep, SdhBL, Tsp, seq, CG7083, CG7564, PTPMT1, Ype, Surf4, Klp67A, CG2926, mRpS25, sav, DnaJ-1, p53, Bap60, Ctu2, FBgn0026370, CG4332, Kdm3, CG11151, MED14, sw,
Pak, CG9951, MED27, ssp2, Gas8, CG1602, lute, CG6454, Rpt2, CG6425, Vps37B, CG11723, Rel, kst, Prosap, E(spl)mbeta-HLH, ReepB, TMEM216, Ssb-c31a, eIF2Bgamma, CG16815, CG33303, CG8369, SMC3, CG34133,
CG13369, Edem2, fru, xit, Bub1, PIG-L, CG6171, Bgb, sba, Pih1D1, CG13760, CG4645, CG14969, Eno, CG10077, LanB2, Gmppb, BigH1, CG31223, CG11674, nsl1, CG8679, CG11523, FucT6, tay,
NP15.6, CG7110, CG8478, kni, Nepl7, Mvb12, CG11248, His3.3B, CG14229, Fbxo42, Ankle2, CG15771, CG15439, sut1, CG7668, cid, aux, CG1951, Dph1, AP-1gamma, Sec24CD, rgr, Ubc6, cert, Ack-like,
Alg13, Sbf, TP53INP, Acyp2, kibra, Drsl4, CG11279, Sik3, Hr78, CG3036, aop, RpS23, CG10576, CG31928, Ncoa6, CG9775, Teh1, vlc, MFS15, VhaAC45, Trf, CG15892, Snapin, CG15459, halo,
Pex11c, g, CG8841, THADA, Spt3, CG7231, CG9386, Synd, kis, Fsn, Psf1, Cdk4, FBgn0004364, CG17977, CG3626, plu, woc, Hsp60A, eIF1A, RhoGAP92B, CG17672, RpL7A, CG7420, MED22, FBgn0035002,
Chs2, Nek2, CG9344, CG31368, tral, CG4456, Rcd5, CG11095, FBgn0033466, l(2)k01209, dib, CG15375, Tsp39D, Tpi, upd1, CG14630, Gmap, Obp99b, otk2, Sys1, CG14903, CG2186, trn, Ntmt, Agpat3,
CG14937, CG30100, CG31121, CG13454, larp, Nct, RpL34a, CG5757, kat80, CG7903, psidin, Cnot4, DCP2, FBgn0028974, Ipo9, ntc, CG32428, Sgsh, CG42556, Sr-CII, Taf10b, CG11200, CG1998, Slik, Rpn6,
CG11927, dpr16, RagA-B, FBgn0260388, Wnt2, Mcr, Nadk1a, CG9515, rdgBbeta, mspo, Prosbeta2, bdg, FBgn0011571, CG11398, Nepl8, CG2991, Dhps, fd59A, vimar, Mco4, Dus4, Notum, CG5276, dgt2, CG5641,
CG3700, Patj, Men-b, lin-52, Ubc7, CG3420, roh, l(3)73Ah, Tsp42Ed, bbc, ND-MWFE, mys, pths, CG3862, Ubr3, Pis, RpL27, ssx, FAM21, CG4911, twr, CG2656, Noc3, e(r), Coq4,
sala, Asator, CG9205, eIF3a, dsh, XNP, Hsp70Ba, Usp10, Rpt3, CG14441, mRpS26, chm, CG12811, Klp10A, Lztr1, CG16952, CG15118, wuho, CG9662, Mic26-27, eg, CG15083, pAbp, Gmd, nclb,
Tbc1d8-9, Syx13, loaf, CG17597, CG2225, CG3638, CG18132, CG10809, CG10376, wds, FBgn0029173, Usp16-45, PIP4K, ND-B17, GstE14, barc, Zn72D, oxt, Odj, Gpdh1, cer, Rpp14b, lncRNA:CR34052, Roe1, Spn88Eb,
COX4L, Pdp, CG11698, Spindly, Ggamma1, CG12895, Hydr1, Wbp2, ND-SGDH, Zcchc7, mirr, CG8435, CG4404, sip3, kraken, CG10939, barr, Cchl, CG18081, SA1, awd, E(bx), gbb, RtGEF, DnaJ-60,
Aprt, CG15908, yuri, E(spl)m2-BFM, PIG-C, ValRS, RhoGEF2, Hs6st, hh, Hsp68, Ide, Eo, CG31550, BOD1, rngo, Nprl3, Myb, Ssdp, lin-28, kn, m-cup, Sec63, CG1812, CG31041, CG11378,
tal-1A, CG34288, frj, CG5107, Gfat2, CycK, CG32276, CSN8, Trs31, CAP, CG42245, trr, CG5235, CG1965, ArgRS-m, CG10336, Taf3, TBC1D23, mod, CG16974, Tango8, Ubr1, Cdc50, ph-p, CrebA,
Fen1, CG3071, ash2, CG8173, FBgn0038341, CG12531, Gsc, dlt, Stt3B, UQCR-14, CG32100, jumu, stx, CG11961, Mdh1, Polr3C, Upf3, CtsL1, Sirt4, TTLL3B, MESK2, Nop56, CG1486, betaCOP, mRpL38,
Vajk1, Ent1, aurA, Lapsyn, cta, Rab4, Mkk4, l(1)G0289, RpL26, CSN3, frc, CG13901, Bem46, mRpS7, ss, cactin, CG12974, Arl2, magu, Capr, CG6550, CG15059, RhoL, FBgn0261014, Prx6c,
Set2, Nt5a, CG30349, CG33792, CG31342, Tailor, Mgat4a, CG9215, CG10927, Trim9, grau, CG13192, ktub, Grx3, AnxB9, CG11456, CG14186, mRpL32, htk, CG8372, CG10934, JIL-1, CG10338, CG32436, Doc3,
CG32147, CG10431, Pp2B-14D, IntS4, Ntan1, CG3184, Sec5, FBgn0001974, Vsp37A, Lrr47, FBgn0021818, CG5087, Anp, ZAP3, CG10417, erm, Epp, PMCA, CG14641, CG6769, mRpL1, mad2, CG13671, ldd, tyf,
Arf4, Lerp, CG13392, Kdm4B, phtf, CG6700, ens, Polr1D, CG6791, CG11722, CG17681, CG3337, slam, Pfdn6, cpa, ci, GIIIspla2, MED31, Or67b, bab1, CG4101, CG15877, ND-20L, dom, CG42232,
CG32264, CG43367, Vps39, fmt, FBgn0039450, tey, CG14341, Eip63E, CG15107, UQCR-Q, Blm, CG18507, CG11563, Ttc7, wisp, aph-1, CG1703, Hsp23, puf, asl, CG11403, Hmgs, FBgn0052226, crc, lectin-28C,
FBXO11, CG42788, CG13088, CG14543, MED20, FBgn0034967, Ttc19, TM9SF3, CG1344, dUTPase, CG6153, IntS1, Cyt-c-d, CG3919, bdwf, bc10, CG33095, feo, CG9485, CG10375, CG9254, Elba2, Pfrx, knrl, Pex19,
CycE, Bruce, Tango5, CG15386, CG4267, Exo70, CG4338, mdu, Rtel1, Nup75, CG5098, ver, Ucp4A, peb, CG14618, Mau2, Tdrd3, CG6044, mRpS18C, CG10898, mus312, Rrp47, Zasp52, mRpS33, spo,
Rab26, CG8860, PyK, mIF2, CG7065, CG3548, CG14207, ref(2)P, Dok, Fbl6, CG1671, Sdc, Smg5, brn, bigmax, CG11454, CG17816, Fer3, ac, CG17327, CG31347, rump, CG13084, CG1142, Su(fu),
Patronin, CG10151, ECSIT, CG12848, l(2)gl, RpL24-like, alpha-Man-Ib, mei-W68, Snx3, CG15629, mRpS35, Tsen34, CG3732, p115, Surf1, mts, mira, Argl, Wdfy2, CG2145, cib, D1, kra, nab, CG33932,
RabGGTa, r, Nt5c, CG11367, CG18536, YL-1, al, Cbp20, CG7829, Akt, CG31635, CG9933, Sh3beta, ND-ASHI, U2A, GCC185, Pgm1, CG12948, Sox21b, RpL7-like, CG34174, Spt7, 14-3-3zeta, Dus1, Pi3K21B,
foxo, Ak3, CG6707, phtm, CG4660, CG13698, CG14650, CG10958, Asciz, FBgn0002607, CG14561, CG4199, CG6340, CG10139, eIF6, CG30109, CG14270, Veneno, BuGZ, sli, Gapvd1, CG12091, dbr, Mpcp2, CG12096,
CG15387, caup, Nazo, CG32767, FER, jar, ths, CG12204, MED16, Rcd1, CG10948, Lap1, CG6785, E(spl)m5-HLH, scu, mei-P26, klar, CG4686, CG15717, CG33969, mid, Gpat4, orion, Nipped-A, CG7881,
CG13217, kune, CG30496, Lmpt, Lamtor1, Prosalpha6, CHOp24, l(3)05822, uzip, CG8097, CG11788, CG3793, TTLL12, glec, Osi7, Itpr, p47, Lnk, CG14411, Rh5, Incenp, snRNP-U1-70K, hng1, link, Oscillin,
Cep97, Mtap, G6P, CG5895, Tmem214, sens, CG1161, CG12379, Lrpprc2, Wdr24, grn, mRpL13, Kap-alpha3, Unc50, CG9166, shi, Prp19, Kpc1, RpS29, Lam, eyg, FBgn0033356, mrj, CG6983, vap,
bbg, CG34266, Spt-I, CG15912, PolQ, RpL23, su(sable), ko, Trf2, mRpL34, dre4, Gnf1, Coq9, CG33144, FBgn0035411, Sec3, Prp6, Mip, p130CAS, CG3942, Mms19, tant, spen, Nedd4, Mtr4,
SelT, Hr3, nrv1, CG14757, CG13204, Ranbp16, l(1)sc, out, ITP, Urod, Atg5, obe, Hyls1, KP78a, Bcs1, CG31522, brv2, Poxm, CG6654, zuc, CG15443, Chc, Tmtc3, CG32625, CG3526,
CG16865, pug, CG4975, Ocho, Klp64D, RpS11, CG30378, CG9356, alc, GAPcenA, side-VII, SLIRP2, hpo, CG6693, syd, Spg7, Ifrd1, CG43980, CG11134, unc-13, Trax, RpLP0-like, CG15480, Dpm1, CG5439,
Snrk, CG1316, HmgD, Hsp22, Afti, noi, Sirup, CG13096, CG13185, CG14667, elm, EMC1, Tsr1, Dtg, mei-S332, Arglu1, wdb, uno, CG7139, Adgf-A2, CG3625, Br140, mRpS18A, CG9945, RecQ5,
nan, Pp4-19C, CG4820, CG3961, CG3437, CG3104, spirit, CG2247, RhoGAP71E, Rnf11, Ranbp21, CG13216, CG3163, Nelf-A, CG5674, CG13690, CG5377, Orc4, Uros1, mip120, Drp1, pr, CG9917, mRpL39, CG33158,
Elys, CG13806, DnaJ-H, nullo, CG7860, CG8414, CG11629, Syx1A, bi, CG2202, CG7536, CG9426, Pgcl, CG15891, TfIIA-L, INPP5E, CG4042, Adck5, CG8064, hid, snf, CG7692, PolG2, CG3500, IPIP,
CG6565, mtd, Manf, ken, Tudor-SN, CG7685, Trf4-1, Mob4, wge, hppy, Prosalpha7, snz, RhoU, ca, Btk, Diap1, Drak, wde, flr, Tpst, CG5516, Srrm234, CkIalpha, Lk, Bap111,
BORCS6, CG14647, CG30323, HP1D3csd, Efa6, HBS1, Gcn5, bnb, FoxK, HLH4C, NUCB1, CG9107, amos, Sfp70A4, Optix, Pdrg1, kud, imd, cora, CG15233, Prp18, tub, miple2, CG3402, Slbp,
ACOX1, CG3061, CG4702, Ubi-p63E, mio, Wdr62, CG1737, Spt6, Ibf2, Grip75, loco, Ssl1, nudC, Mccc1, Ku80, CG6845, TfIIB, SMC5, ec, CG17600, CG5214, mip130, CG32679, kto, ND-B14.5A,
Jhbp1, CG17841, CG15356, CG12316, chinmo, CG31875, CG15601, CG6621, Fkbp12, CG1416, CG9855, mats, CG12159, mim, geko, lov, ND-B16.6, RNaseZ, Srg3, CG34126, Raf, FBgn0016700, Su(var)3-3, CG31211, chas,
atl, swm, Polr1E, Rtc1, CG5946, FBgn0031842, CG8960, Rh4, CG34194, Tsp42Ee, Arfrp1, Ugalt, Nrd1, CG1324, mav, Cyp6d5, Pabp2, Antp, Dlip3, mri, SpdS, l(3)07882, CG6154, CG13898, FBgn0086899,
fln, zf30C, mGluR, sdt, CG2685, Ect3, nrv2, CG8677, OtopLc, FBgn0038035, Inx2, CG33229, nst, wntD, CG13428, Usp1, tsg, CG5776, CG5937, IntS8, cue, Mes2, Pcif1, Brd7-9, CG3165,
dnr1, c(3)G, RpS27A, CG31279, CG7810, tmod, TyrRS, amrt, Arfip, bys, Ing5, CaMKII, CG8066, Naa80, Sps1, c(2)M, mfrn, CG15482, CG17612, CG12499, Chd3, Trl, jub, chb, Vha16-5,
FBgn0015393, Pdha, Alg7, dj-1beta, Itgbn, YME1L, mute, CG15362, PDCD-5, mEFTu1, Sms, MFS14, dmrt11E, pbl, Tim9a, Hel25E, CG7611, dunk, CG4238, Roc1a, dgrn, Chd1, wls, CG4565, fok,
Dronc, Rcc1, su(w[a]), CG14657, CG17776, CG6094, MBD-R2, Pax, DCTN5-p25, Su(Tpl), Panx, SA2, Tk, alpha-Man-IIa, Acp26Ab, spict, Mnr, CG16935, dmGlut, 14-3-3epsilon, Rbfox1, CG1317, Sf3b5, E(spl)m8-HLH, CG15525,
Mettl2, cav, HGTX, CG10353, CG4229, hng3, Pitslre, Tango6, MBD-like, CG7985, Grip84, CkIIalpha-i3, Taf6, CG11756, srp, LPCAT, Pvr, GstO1, CG14926, Mmp2, Oda, CG14818, CG15533, AP-2alpha, ppk5,
Dbp73D, CG4318, Cul5, Vps4, CG6951, VhaPPA1-1, Fancm, CG17883, hrm, QIL1, CG4598, Men, Pgant9, fend, akirin, Gdi, FBgn0036999, cdi, CG34376, CG15283, Nop10, Meltrin, CG17059, FBgn0035987, Sras,
RpL30, CG31908, CalpA, r2d2, Ppcs, Pex14, Rbm13, Pcl, mRpL17, Vha16-1, Rnp4F, CG4768, fl(2)d, Arp53D, Elp4, mRpL11, mRpL51, Dhpr, tei, PIG-B, CG12341, Galt, Pcf11, Rbbp5, RpL35A,
Tnpo, vib, dia, l(2)gd1, Wnt5, mew, Papss, Nap1, coil, FBgn0024977, REPTOR, Gr63a, CG13994, me31B, Pop5, E(var)3-9, Rtf1, cag, T48, arr, PIG-M, mei-9, Gyc76C, CG4854, Gos28,
CG3704, EMC3, CG12851, CG4972, CG13921, CG34452, CG2260, FBgn0036998, UbcE2H, CG34435, inv, hep, CG15390, AstA-R2, egr, epsilonCOP, eIF3l, Pka-C1, sgll, unk, Su(z)12, Lim3, CG33293, CG5746, KdelR,
HemK2, rib, Nhe3, CG14795, mfas, Etl1, CG42594, promL, Task6, peng, Orai, siz, DCTN6-p27, Dip-C, CG11125, eIF2alpha, CG33230, Rop, Ir48c, CG33474, Abd-B, enc, CG1888, ema, CG4036,
insb, Poxn, CG4119, CG33262, CG2841, Vps28, COX7A, ics, Tis11, CG2617, Tl, Nmt, CG15027, CG7706, CG11608, gprs, CG4382, hfw, lawc, RpL36A, SCaMC, usp, wdn, Ras85D, CG3065,
CG11825, Wdr37, CG11444, l(2)k09913, CG7739, CR15345, Nmnat, Pdcd4, COX6B, CG5569, JTBR, CG7945, Prosbeta3, Prp8, CG10026, FBgn0019947, CG3792, C15, Atx-1, Cortactin, CG14050, CG5196, lace, LTV1, CG5543,
Gmppa, ry, CG4293, CG5715, CG7744, glu, PNPase, Mvl, Reepl1, janB, pn, DCAF12, Vps36, tinc, laza, CG8320, mus101, CG8319, CG42455, BobA, GATAd, Chi, CG7849, pkaap, Jra,
eIF3d1, Mt2, nop5, Oatp74D, Doc2, tup, fliI, IntS10, cos, CG2614, FBgn0030170, Cad96Ca, mRpS23, Csp, east, CG11164, CG7755, CG5592, bsk, Or85f, Naa30A, Ccz1, Nup44A, sws, SoxN,
CkIIalpha, Dsp1, neb, CG15696, spri, PolZ2, oys, Arf6, sad, CG12099, Dmtn, fax, Mrtf, CG32590, jb, pxb, Mekk1, CG2915, udd, tara, Ppat-Dpck, Atg18b, H, meigo, Faf2,
ana1, mahj, inc, mbl, CG33461, CG4949, CG3085, Nup93-2, spel1, CG13373, FBgn0032915, CG12420, Sema1b, CG30096, Acsl, mkg-p, Cdc42, CG5004, geminin, CtsB, MrgBP, Atx2, Atg3, Hsp70Aa, Moe,
SmE, Mondo, CG4570, CG7987, PhKgamma, CG14312, toy, CG7747, sp3, CG15445, Bdp1, PIP82, mbt, chic, pkm, CG34345, ERR, VhaM9.7-a, CG16896, Sbat, CG7099, Mitofilin, Hsdl2, beat-IIIc, Phb2,
Jhbp2, Rpn1, CG6195, CG18508, mab-21, Orc5, Caf1-105, CG17652, cno, dop, CG8924, bel, ben, FBgn0050007, Hipk, Coa8, Nrt, Fit1, Ilp4, CG4278, Dhx15, Fit2, CG15715, RPA1, Acat1,
MED17, tsr, CG13603, FASN1, bnk, hrg, CG15170, CG32052, CG11791, CG3829, lncRNA:CR32582, ox, GCS2beta, Rbf2, Son, CG18343, Mnn1, Ppt1, Wsck, Rrp42, ATPsynO, CG3511, gsb, GNBP3, CG14505,
mthl5, CG30373, Diap2, Arp1, Pi3K92E, nub, ClC-b, PpV, CG34015, Hcf, CG42258, Polr1F, OtopLa, SKIP, Dyrk2, Coq7, CG1958, Ten-m, FBgn0033059, swa, ix, atos, clu, Ndf, CG42240,
CG11122, Set, lqfR, mbm, Tsp86D, Vps26, Ts, Prp31, COX7C, Lamp1, CG34231, CSN5, CG9399, boi, CG8578, SNRPG, CG15365, Cog3, RpL13, Unc-115a, nmdyn-D6, CG11590, Wdr33, Jhbp14, PolA2,
CG17385, Nxt1, SkpB, Tpc1, CG34408, CG6685, ABCB7, CG34293, Rfk, Esp, Cdc7, pad, Ire1, dwg, blw, Nup205, CCT7, CG3527, CG1265, CG34228, EndoG, CG9948, Cypl, HDAC3, mRpS30,
ND-42, CG2818, CG14891, fs(2)ltoPP43, CG14492, bru2, RpL6, CG4281, heix, TAF1C-like, shep, Mtr3, Ssrp, CG7745, CG7148, CNBP, CG13014, Paip1, CG12768, Nelf-E, z, NiPp1, Atg2, blot, ocm,
rig, Elp3, ctrip, CG8728, E(spl)mdelta-HLH, dah, Kebab, CG9330, DhpD, pigeon, Pp1-87B, CG6511, CG11679, G9a, Kpc2, Cdk7, ttm50, cbc, Hsp70Bc, CG8668, Crz, PolrMT, l(3)87Df, FBgn0031821, armi,
Tbcc, htt, Sry-beta, Tmx3, Paip2, RpL35, mAChR-A, brm, PCNA, Pex11ab, CG8176, CG31229, Dlic, Socs36E, CG17187, eEF1alpha2, CG3349, CG42381, CG6928, CG32369, slgA, l(1)G0004, CG31776, Atox1, Ror,
rt, Exd2, Keap1, RYBP, CCT6, Sou, ttk, Ubx, Unc-76, CG3655, ato, Agpat2, Ndc1, Pask, Vps29, Dcr-2, Gli, Ptr, Rad1, Polr2C, tkv, CG4364, stai, sens-2, Dpy-30L1,
CG7914, CG2993, Eph, dock, CycC, CG31109, Plod, fand, bif, Rme-8, CG14183, mus201, Miro, Egfr, CG4617, CG3566, en, Map60, stops, mex1, MED4, Flacc, Rap1, rpr, CG32075,
alphaCOP, Snx17, bs, gammaTub37C, fab1, Kap3, RabX6, by, Tsp97E, CG13358, IntS12, CG3631, CG9581, Ufm1, CG17266, CG6574, BCAS2, ct, Src64B, ATPsyngamma, scra, CG13896, NFAT, CG6294, Rassf,
Cyp310a1, Traf6, CG3434, asp, ksh, Tao, Nop17l, CG9988, Uqcc1, Obp51a, Polr2H, Tango14, Hsc70-4, CG30427, Vps25, Nup50, mus304, CG42633, fne, CG11089, Irp-1B, CG14966, AhcyL1, CG7029, path,
Pgant5, nudE, ppk8, pes, CG31626, Atg6, Cog2, lbe, Art8, CG6398, Cand1, Axud1, CG6465, Rala, Rab10, BaraC, eya, RpL18A, AlkB, Clc, AcCoAS, slmb, FBgn0262720, mnb, Dr,
CG5504, nolo, pico, sca, Ldh, Ythdc1, Eb1, pen-2, Mer, Xpac, CG9168, ttv, Usp5, FBgn0028336, Arms, nonC, CG30394, CG42637, Hsc70-5, CG6421, Ciz1, Adar, PpD3, Vps13B, CG8036,
CG1463, CG14722, sbm, CG12375, CG2218, Tsp96F, ATPsynC, sd, LManII, gsb-n, Mcm2, Den1, RhoGDI, ChLD3, heph, CG33986, CG31937, pins, l(3)neo43, Dp1, bard, CG6073, CG7115, Hcs, RNaseX25,
CG14834, stumps, GstO2, CG6244, Zip71B, CG6418, CG10565, Rb97D, CG2147, RpL12, Tom40, Plp, unc-5, CG33981, CG15625, MESR4, vg, CG31650, CG2924, Sara, CG7639, trsn, CG14879, Prp4k, CG2162,
cnc, CG9406, CG4610, Kif3C, Sld5, CG1271, Zyx, CG3902, Tbc1d22, msl-1, CG5515, CG33108, Art7, CG12708, Tollo, Rpp20, CG30344, SmydA-3, CkIIalpha-i1, CG44098, CG10543, msi, CYLD, ced-6, mbc,
CG33169, eIF3m, Vps53, CG13850, Naa40, CG32263, CheB93a, CG34242, CG6420, Pex12, Snx21, Nrx-IV, CG3008, achi, whd, COX4, l(2)k14505, sloth2, CG4133, FBgn0001981, Nrk, CG7970, tth, CG8839, Urm1,
Mcm5, HnRNP-K, iPLA2-VIA, CG2931, DUBAI, CG17721, MED11, CG3808, CheA84a, Pp2C1, mle, caps, Dlip2, CG15628, Phb1, Fbxl4, Enoph, Acat2, CG13097, Sws1, Adat1, Pli, CG14408, CG15914, CG7071,
Abcd1, mms4, aos, AdamTS-B, ytr, Zif, Rev1, CG6013, Utx, Krn, CG6833, Pop4, Cmpk, CG14321, Art1, CG5412, Hip14, CG31381, Hmt4-20, FBgn0031781, CG4970, FBgn0250876, CG42542, CG9663, Zw10,
Cks30A, wor, Lk6, ara, Spt20, hkb, CG6179, htl, gny, Pmm2, msl-2, Liprin-beta, shams, CG9922, AlaRS, CG7988, sordd2, cnn, CG13711, CG10803, DNAlig1, Tim17b1, CG3760, Smu1, Vha100-2,
Hsp70Bb, CG8312, CG8180, Calr, MYPT-75D, CG12219, MKP-4, alph, SNCF, mAcon1, Moca-cyp, CG31637, Bap55, Toll-6, fz4, qkr58E-2, Nep1, Mdr49, mi, Mgtor, CG3587, CG9068, baf, Sar1, CG3552,
CycY, CG3603, CG4020, Dredd, CG14414, CG33514, CG9784, wek, E2f1, CG42260, ps, eIF2A, myo, RpL3, CG3815, Gale, CG4511, CG12643, mRpL30, Start1, Fur2, SdhC, Dhc36C, CG9132, Rbp1-like,
Idh3a, Polr3H, CG9641, CG6805, IFT46, mRpL24, dod, RIOK2, CG5953, for, Adk2, Not1, Bro, Osi3, eIF4G1, Cisd2, Cip4, CG4619, VepD, Cul1, CG4942, CG31688, GluRS-m, ncd, Atg16,
fus, CG11882, CG10418, nonA, SdhD, CG32344, rictor, CG2812, Invadolysin, AkhR, CG3156, Dg, C3G, Slip1, fsd, CG7646, CG8142, FBgn0025286, PCNA2, CG34132, Syx16, Chro, nocte, CG9967, DIP-theta,
Mid1, NHP2, Kr, CG4572, CG9175, Blos4, MED1, Serinc, CG6937, Sk2, CG4424, Tpr2, Dd, ATPsynB, CG12986, CG1575, HP1b, CG33635, Nipped-B, Hakai, Ada3, Sfmbt, nes, mRpL12, Spp,
Vps50, mth, ND-49, Jupiter, mtgo, lz, gkt, mthl1, Cpsf160, Exo84, CG10628, jagn, CG33228, dome, CG17202, Npl4, comm2, RabGGTb, CG42518, ND-PDSW, rau, Dab, net, CG3040, pdgy,
CG14710, dpn, Amt, Cp110, comm, Aatf, SAK, exd, Usp47, Ndc80, CG15922, Skel, puml, Uck, wap, Scgbeta, CG7655, RhoGAPp190, CG8620, CG7369, HP1c, CG8675, B-H2, CG8929, Reph,
CG14435, PGAP2, beta3GalTII, Rpt1, Tmf, spoon, svr, CG13384, GAA1, Rab3-GAP, alphaTub84B, upd2, CG13365, shf, SPoCk, CG11617, DIP2, SCCRO, CG7101, Myo31DF, CG6788, CG5521, Irbp18, PPP4R2r, TTLL5,
Hr96, Vps24, GCS1, rswl, cad, NetB, corn, Ada, dtn, mldr, Rich, Ccdc58, CG4455, BRWD3, CG30159, CG10445, Snx16, kz, CG12065, gro, CG7806, sordd1, Tfb5, MCU, crb,
LSm3, chif, RpS24, CG32573, Rrp40, pix, Yip1d1, RpL22, RpL29, CG11779, lncRNA:CR13130, CG17328, MTF-1, oaf, l(2)k10201, U3-55K, ebi, sl, Ppa, srl, U2af50, Hip1, HDAC4, SoYb, Sap130,
CG3618, GlcT, l(3)L1231, Cse1, CG43759, TfIIS, step, CG6144, CG32022, Prtl99C, CycJ, Rox8, ATP7, Saf6, amx, Sur-8, Tomosyn, CG14043, FBgn0000497, Mgat1, Herp, COX5A, Oga, CG10171, U2af38,
smog, FBgn0026753, Ptp69D, Ada2b, Asph, neo, CG12883, Ip259, MFS10, par-1, GCC88, Vsx1, lft, RpS28b, Ptp99A, Fmr1, kkv, MSBP, fz3, Snx27, car, rg, FBgn0003732, RhoGAP18B, CG15535,
Rs1, Ostgamma, dlp, CG15098, Df31, CG2854, Gint3, Zpr1, Sec61alpha, CG15514, CG5498, Fbw5, CG7407, sofe, Sirt2, CG33679, CG13085, CG14785, Usp14, CG12128, Fs(2)Ket, CG1105, Ndfip, Pglym78, Alr,
Pop2, CG1360, Mad1, CG32795, row, sisA, qm, Clic, Ubi-p5E, MME1, Dyrk3, SNF4Agamma, Syx17, Ublcp1, Fntb, cindr, Glys, sgl, CG6149, Nph, CG9410, Taf7, unc-119, CG13713, heca,
mthl2, FBgn0033465, CG9609, MED10, CG11583, Mettl14, CG5880, mars, Nt5b, GlcAT-S, CG15043, SmB, coro, flw, Srp54, Gs1, CG6329, Cen, EcR, CG12942, wol, CG3634, Nmda1, CG8388, Nnf1a,
Pgls, sotv, Actn, CG31122, HipHop, CG11030, Shawn, bin3, Tmem63, CG7326, Cdk8, Pdhb, UQCR-C2, foi, Eogt, CG12535, Mipp2, JhI-21, Usp30, Vps60, CG15269, COX8, Cpsf6, tll, FBgn0033342,
ND-B14.7, CG15602, tacc, pelo, maf-S, SelG, CG31313, CG16717, CG14450, nkd, Syb, hfp, timeout, FBgn0050118, Toll-7, ERp44, CG32856, Polr1C, Sym, Cyp12e1, CG2694, mRpL43, CG3032, CG5245, prd1,
pyd, CG31457, CG12868, Doa, MAN1, CG31715, CG13029, Hmbs, UBL3, Spase22-23, Uxs, Vamp7, sog, pod1, CG10600, CG13339, chn, Septin5, BicD, CG15111, FBgn0031912, Nubpl, dup, CG5292, spi,
CG8379, phu, Ask1, Hrb27C, Trissin, Hexo2, Nup98-96, CG33460, pds5, bon, Polr2E, lmgB, POLDIP2, Lmx1a, sei, cv-2, RpL10

Transcription factor: D (Dichaete)
